dTDP-4-amino-2,3,4,6-tetradeoxy-D-glucose N,N-dimethyltransferase
Rhea reaction RHEA:49148

Enzyme classification: EC 2.1.1.324, dTDP-4-amino-2,3,4,6-tetradeoxy-D-glucose N,N-dimethyltransferase
Equation: dTDP-4-amino-2,3,4,6-tetradeoxy-alpha-D-erythro-hexopyranose + 2 S-adenosyl-L-methionine = dTDP-alpha-D-forosamine + 2 S-adenosyl-L-homocysteine + 2 H(+)
Left side:
- dTDP-4-amino-2,3,4,6-tetradeoxy-alpha-D-erythro-hexopyranose [dTDP-4-ammonio-2,3,4,6-tetradeoxy-α-D-glucose(1−)]: CHEBI:90945; formula C16H26N3O12P2, charge -1; SMILES Cc1cn([C@H]2C[C@H](O)[C@@H](COP(=O)([O-])OP(=O)([O-])O[C@@H]3CC[C@H]([NH3+])[C@@H](C)O3)O2)c(=O)[nH]c1=O
- 2 x S-adenosyl-L-methionine [S-adenosyl-L-methionine zwitterion]: CHEBI:59789; formula C15H23N6O5S, charge 1; SMILES C[S+](CC[C@H]([NH3+])C(=O)[O-])C[C@H]1O[C@@H](n2cnc3c(N)ncnc32)[C@H](O)[C@@H]1O
Right side:
- dTDP-alpha-D-forosamine [dTDP-α-D-forosamine(1−)]: CHEBI:90947; formula C18H30N3O12P2, charge -1; SMILES Cc1cn([C@H]2C[C@H](O)[C@@H](COP(=O)([O-])OP(=O)([O-])O[C@@H]3CC[C@H]([NH+](C)C)[C@@H](C)O3)O2)c(=O)[nH]c1=O
- 2 x S-adenosyl-L-homocysteine [S-adenosyl-L-homocysteine zwitterion]: CHEBI:57856; formula C14H20N6O5S, charge 0; SMILES Nc1ncnc2c1ncn2[C@@H]1O[C@H](CSCC[C@H]([NH3+])C(=O)[O-])[C@@H](O)[C@H]1O
- 2 x H(+) [hydron]: CHEBI:15378; formula H, charge 1; SMILES [H+]
Reaction SMILES (left to right): CC1=CN([C@H]2C[C@H](O)[C@@H](COP(=O)([O-])OP(=O)([O-])O[C@@H]3CC[C@H]([NH3+])[C@@H](C)O3)O2)C(=O)NC1=O.C[S+](CC[C@H]([NH3+])C(=O)[O-])C[C@H]1O[C@@H](N2C=NC3=C2N=CN=C3N)[C@H](O)[C@@H]1O.C[S+](CC[C@H]([NH3+])C(=O)[O-])C[C@H]1O[C@@H](N2C=NC3=C2N=CN=C3N)[C@H](O)[C@@H]1O>>CC1=CN([C@H]2C[C@H](O)[C@@H](COP(=O)([O-])OP(=O)([O-])O[C@@H]3CC[C@H]([NH+](C)C)[C@@H](C)O3)O2)C(=O)NC1=O.NC1=NC=NC2=C1N=CN2[C@@H]1O[C@H](CSCC[C@H]([NH3+])C(=O)[O-])[C@@H](O)[C@H]1O.NC1=NC=NC2=C1N=CN2[C@@H]1O[C@H](CSCC[C@H]([NH3+])C(=O)[O-])[C@@H](O)[C@H]1O.[H+].[H+]
Status: approved, chemically balanced.
Cross-references: MetaCyc RXN-17384; KEGG R08932
Comment: Multiple reaction: RHEA:49152 and RHEA:49156

Enzymes curated in Swiss-Prot (1 proteins, 1 organisms):
- Saccharopolyspora spinosa: spnS, dTDP-4-amino-2,3,4,6-tetradeoxy-D-glucose N,N-dimethyltransferase (Q9ALP0; curator inference; PMID:18345667)

Literature: PMID:18345667
